Caption: DNA synthesis on damaged template. The localization of lesion in the DNA template influences the choice of DNA damage repair/tolerance pathway. The damage of already replicated DNA strand is subject to DNA repair by pathway dedicated to deal with particular lesion, such as BER, NER, HR, etc (left panel of the figure). When DNA lesion happens in ssDNA, e.g. in the replication fork (the middle part of the figure) or in ssDNA gaps left after replication (right panel of the figure), the DNA synthesis process has to be applied. However, replication over the lesion is not an easy task, and typically requires switching of polymerases. Various TLS polymerases are able to overcome the lesion that blocked DNA replication; switching back to DNA replicative polymerase resumes normal replication (one TLS polymerase scenario, A). Sometimes, the polymerase that is able to add the nucleotide opposite the lesion is unable to elongate synthesis. Therefore, resumption of synthesis requires the cooperation of three DNA polymerases (B). To fill the gap one more, RPA-dependent step is needed: the recruitment of a sliding clamp to the 3′-OH end of the DNA gap. Then the repair can proceed as described above.
Paper: Genetic instability in budding and fission yeast—sources and mechanisms. Adrianna Skoneczna, et al. FEMS Microbiol Rev. 2015 Nov;39(6):917-967. PMC4608483, F4
Pathway figure: DNA synthesis on damaged template
